Pathway figure: PERK signaling pathway involved in the UPR
Paper: Enhanced membrane protein production in HEK293T cells via ATF4 gene knockout: A CRISPR-Cas9 mediated approach. Byung-Jo Choi, et al. Biomol Biomed. 2025 Aug 5;25(9). PMC12450088, F5

Caption: Schematic diagram of PERK signaling pathway involved in the UPR. The BiP (GPR78) proteins that first recognize ER stress during the UPR process. Unfolded protein-binding BiP was recognized by PERK is transmitted downstream. PERK activates the down-stream target gene, eIF2α, through phosphorylation. Afterwards, eIF2α induces the transcription and translation of ATF4 while suppressing protein translation. ATF4, with increased expression, is involved in programmed cell death and cell survival, respectively, depending on its binding partner. In this study, we directly knocked out ATF4 and suppressed the transcriptional activity caused by ATF4, thereby leading to increased productivity of membrane proteins. UPR: Unfolded protein response; PERK: Protein kinase RNA-like endoplasmic reticulum kinase; ER: Endoplasmic reticulum
